# hsa-miR-4436b-5p

Organism: Mus musculus
Source: miRTarBase
Content: experimentally tested microRNA to target interactions; genes are those of the organism named

Weak evidence from HITS-CLIP聽, PMID 24038734 (1):
Vav3
